2-carboxyethyl gamma-aminobutyric acid
Salmo salar, Comparative Toxicogenomics Database, MeSH C044767

Effects on cell and tissue processes:
- [Dichlorodiphenyl Dichloroethylene affects regulation of cellular amino acid metabolic process] which results in increased abundance of 2-carboxyethyl gamma-aminobutyric acid, in Hepatocytes, Cells, Cultured (PMID 29148584)
